Anoikis resistance in diffuse glioma: The potential therapeutic targets in the future
Anoikis resistance in diffuse glioma: The potential therapeutic targets in the future. Zhengyang Zhu, et al. Front Oncol. 2022;12:976557. PMC9423707, F2

Signaling involved in anoikis resistance mechanism of glioma. EGFR, IGFR, TrkB, TGF-β and the hippo pathway are signaling pathways involved in the anoikis resistance of glioma. NF-κB is a common mediator in these pathways, for it regulates the expression of several anoikis-related proteins. Similarly, the hippo pathway promotes anoikis resistance through its transcription factor TAZ. Apart from transcription factors, EGFR also represses Bim expression through Erk/MAPK pathway. Meanwhile TrkB upregulates Bcl-xl and downregulates FasL and Bim through PI3K/AKT pathway. The signaling of TrkB and TGF-β triggers EMT as well, which promotes cell detachment and anoikis resistance. And there are also EGFR signaling triggered by the hippo pathway, and β-catenin promoted by TGF-β, indicating the connection between adhesion molecules and signaling pathways goes both way.

Automatic matches of the figure's words to Homo sapiens gene names (unchecked): EGFR, LATS2, TMEM43, STAT3, IGFBP2, BAD, CTNNB1, ZEB1, CDH1
